A human gene variant entry

## Variations
mutations; OmimVar: 120550

## Networks
Complement cascade (nt06513)
Efferocytosis (nt06535)

## Diseases
Classic complement pathway component defects (H00102)

The variant described above: C1QA mutation
KEGG variant 712v1, Homo sapiens
Type: Loss of function
Gene: C1QA  complement C1q A chain

## References
Topaloglu R et al. Molecular basis of hereditary C1q deficiency associated with SLE and IgA nephropathy in a Turkish family. Kidney Int 50:635-42 (1996) PMID:8840296
Petry F et al. Multiple identification of a particular type of hereditary C1q deficiency in the Turkish population: review of the cases and additional genetic and functional analysis. Hum Genet 100:51-6 (1997) PMID:9225968
